Kinase: Pak2 (p21 (RAC1) activated kinase 2)
Organism: Mus musculus
Source: PhosphoSitePlus kinase-substrate dataset
Notation: residue and position, then seven residues on each side, with modifiable residues in lower case

Substrates (4):
- Pak2 (p21 (RAC1) activated kinase 2): S141 TVkQKyLsFtPPEKD (in vivo, human kinase)
- Rorc (RAR-related orphan receptor gamma): S337 VEFAKRLsGFMELCQ in Hormone_recep (in vivo and in vitro, human kinase)
- Mknk1 (MAP kinase-interacting serine/threonine kinase 1): T34 RRKKKRKtRATDsLP (in vitro, human kinase); S39 RKtRATDsLPGKFED (in vitro, human kinase)
- Myc (Myc proto-oncogene, bHLH transcription factor): S388 RRNELKRsFFALRDQ in HLH (in vivo and in vitro); T373 EENDKRRtHNVLERQ in HLH (in vivo and in vitro); T415 VVILKKAtAYILSIQ in HLH (in vivo and in vitro)
